OSM signaling pathway involving IL6ST-OSMR receptor complex (human)
Organism: Homo sapiens
Type: Gene Ontology causal activity model
Gene products: IL6ST, JAK1, JAK2, OSM, OSMR, STAT3

Activities in causal order:
1. cytokine activity, enabled by OSM [direct assay: PMID 10997905, PMID 8999038, PMID 9188471]
   input: IL6ST [PMID 8999038]; OSMR [PMID 8999038]
   occurs in: extracellular region [PMID 10997905]
   part of: oncostatin-M-mediated signaling pathway [PMID 10997905, PMID 9188471]
   directly positively regulates (+) step 2 (type I oncostatin-M receptor complex oncostatin-M receptor activity) [direct assay: PMID 39532904, PMID 8999038, PMID 9188471]
2. oncostatin-M receptor activity, enabled by type I oncostatin-M receptor complex (made of IL6ST, OSMR) [direct assay: PMID 9188471]
   input: JAK2 [PMID 8272873, PMID 9188471]; JAK1 [PMID 8272873, PMID 9188471]
   occurs in: plasma membrane [PMID 9188471]
   part of: oncostatin-M-mediated signaling pathway [PMID 9188471]
   directly positively regulates (+) step 4 (JAK1 protein tyrosine kinase activity) [direct assay: PMID 8272873, PMID 9188471]; step 3 (JAK2 protein tyrosine kinase activity) [direct assay: PMID 8272873, PMID 9188471]
3. protein tyrosine kinase activity, enabled by JAK2 [direct assay: PMID 9618263]
   input: STAT3 [PMID 9188471, PMID 9618263]
   occurs in: cytoplasmic side of plasma membrane [PMID 8272873]
   part of: cell surface receptor signaling pathway via JAK-STAT (part of oncostatin-M-mediated signaling pathway) [PMID 11294841, PMID 9188471]
   directly positively regulates (+) step 5 (STAT3 DNA-binding transcription factor activity, RNA polymerase II-specific) [direct assay: PMID 9188471, PMID 9618263]
4. protein tyrosine kinase activity, enabled by JAK1 [direct assay: PMID 1848670]
   input: STAT3 [PMID 32750333, PMID 9188471]
   occurs in: cytoplasmic side of plasma membrane [PMID 1848670]
   part of: cell surface receptor signaling pathway via JAK-STAT (part of oncostatin-M-mediated signaling pathway) [PMID 11294841, PMID 9188471]
   directly positively regulates (+) step 5 (STAT3 DNA-binding transcription factor activity, RNA polymerase II-specific) [direct assay: PMID 1848670, PMID 9188471]
5. DNA-binding transcription factor activity, RNA polymerase II-specific, enabled by STAT3 [direct assay: PMID 32929201]
   occurs in: nucleus [PMID 16285960]
   part of: oncostatin-M-mediated signaling pathway [PMID 9188471]